YNCO0029C (SGD:S000006525)
Organism: Saccharomyces cerevisiae S288C
Type: Gene Ontology causal activity model

Annotated activities:
- YNCO0029C acts in translational elongation [curator inference: PMID 9023104]
- YNCO0029C has triplet codon-amino acid adaptor activity [match to sequence model: PMID 9023104]
Other statements:
- YNCO0029C (located in cytosol) [curator inference: PMID 9023104]